# ATP + Glycine <=> Diphosphate + Glycyl-AMP
KEGG reaction R12721

[Equation]
ATP + Glycine <=> Diphosphate + Glycyl-AMP

[Compounds]
* ATP (C00002, C10H16N5O13P3)
* Diphosphate (C00013, H4P2O7)
* Glycine (C00037, C2H5NO2)
* Glycyl-AMP (C22361, C12H17N6O8P)

[Enzymes]
* glyine---[glycyl-carrier protein] ligase (EC 6.2.1.66)

[Comment]
* the first step of two-step reaction (see R12723, R12721+R12722) )

[Cross-references]
* RHEA: 33410
